RHEA:40423: (7Z,10Z,13Z,16Z)-docosatetraenoyl-CoA + 2 Fe(II)-[cytochrome b5] + O2 + 2 H(+) = (7Z,10Z,13Z,16Z,19Z)-docosapentaenoyl-CoA + 2 Fe(III)-[cytochrome b5] + 2 H2O

Left side:
- (7Z,10Z,13Z,16Z)-docosatetraenoyl-CoA [(7Z,10Z,13Z,16Z)-docosatetraenoyl-CoA(4−)]: CHEBI:73856; formula C43H66N7O17P3S, charge -4; SMILES CCCCC/C=C\C/C=C\C/C=C\C/C=C\CCCCCC(=O)SCCNC(=O)CCNC(=O)[C@H](O)C(C)(C)COP(=O)([O-])OP(=O)([O-])OC[C@H]1O[C@@H](n2cnc3c(N)ncnc32)[C@H](O)[C@@H]1OP(=O)([O-])[O-]
- O2 [dioxygen]: CHEBI:15379; formula O2, charge 0; SMILES O=O
- 2 x Fe(II)-[cytochrome b5]: GENERIC:10438; reactive part Fe(2+) (CHEBI:29033)
- 2 x H(+) [hydron]: CHEBI:15378; formula H, charge 1; SMILES [H+]
Right side:
- (7Z,10Z,13Z,16Z,19Z)-docosapentaenoyl-CoA [(7Z,10Z,13Z,16Z,19Z)-docosapentaenoyl-CoA(4−)]: CHEBI:73870; formula C43H64N7O17P3S, charge -4; SMILES CC/C=C\C/C=C\C/C=C\C/C=C\C/C=C\CCCCCC(=O)SCCNC(=O)CCNC(=O)[C@H](O)C(C)(C)COP(=O)([O-])OP(=O)([O-])OC[C@H]1O[C@@H](n2cnc3c(N)ncnc32)[C@H](O)[C@@H]1OP(=O)([O-])[O-]
- 2 x Fe(III)-[cytochrome b5]: GENERIC:10439; reactive part Fe(3+) (CHEBI:29034)
- 2 x H2O [water]: CHEBI:15377; formula H2O, charge 0; SMILES O
Reaction SMILES (left to right): CCCCC/C=C\C/C=C\C/C=C\C/C=C\CCCCCC(=O)SCCNC(=O)CCNC(=O)[C@H](O)C(C)(C)COP(=O)([O-])OP(=O)([O-])OC[C@H]1O[C@@H](N2C=NC3=C2N=CN=C3N)[C@H](O)[C@@H]1OP(=O)([O-])[O-].[Fe+2].[Fe+2].O=O.[H+].[H+]>>CC/C=C\C/C=C\C/C=C\C/C=C\C/C=C\CCCCCC(=O)SCCNC(=O)CCNC(=O)[C@H](O)C(C)(C)COP(=O)([O-])OP(=O)([O-])OC[C@H]1O[C@@H](N2C=NC3=C2N=CN=C3N)[C@H](O)[C@@H]1OP(=O)([O-])[O-].[Fe+3].[Fe+3].[H]O[H].[H]O[H]
Status: approved, chemically balanced.

Enzymes curated in Swiss-Prot (1 proteins, 1 organisms):
- Caenorhabditis elegans: fat-1, Omega-3 fatty acid desaturase fat-1 (Q9NEQ0; physiological direction left-to-right; experimental; PMID:24391980)

Literature: PMID:24391980
